iECBD_1354: Transport Outer Membrane
Organism: Escherichia coli 'BL21-Gold(DE3)pLysS AG'
1 reaction and 5 genes.

reaction | equation | compartment | EC | gene rule | PMID
SALCHS4FEtonex: Salmochelin S4 Fe III transport via ton system extracellular | H+ [periplasm] + Salmochelin-S4-Fe-III [extracellular space] => H+ [cytosol] + Salmochelin-S4-Fe-III [periplasm] | several | - | (ECBD_3072 or ECBD_1503) and (ECBD_2370 and ECBD_0734 and ECBD_0733) | -

Genes: ECBD_3072, ECBD_1503, ECBD_2370, ECBD_0734, ECBD_0733